Proposed biosynthetic pathway for BL indicating the blocked step in the det2 mutant
Arabidopsis det2 Is Defective in the Conversion of (24R)-24-Methylcholest-4-En-3-One to (24R)-24-Methyl-5α-Cholestan-3-One in Brassinosteroid Biosynthesis. Takahiro Noguchi, et al. Plant Physiol. 1999 Jul;120(3):833-840. PMC59322, F5

Proposed biosynthetic pathway for BL indicating the blocked step in the det2 mutant. Mevalonic acid.
